mgt (ZFIN:ZDB-GENE-070117-2188)
Organism: Danio rerio
Type: Gene Ontology causal activity model

Annotated activities:
- ZDB-GENE-070117-2188 acts causally upstream of or within inner ear development [mutant phenotype: PMID 9007234]
- ZDB-GENE-070117-2188 acts causally upstream of or within embryonic cranial skeleton morphogenesis [mutant phenotype: PMID 9007234]
- ZDB-GENE-070117-2188 acts causally upstream of or within embryonic viscerocranium morphogenesis [mutant phenotype: PMID 9007234]
- ZDB-GENE-070117-2188 acts causally upstream of or within notochord cell development [mutant phenotype: PMID 9007234]
- ZDB-GENE-070117-2188 acts causally upstream of or within notochord development [mutant phenotype: PMID 9007234]